BioModels BIOMD0000000054: Ataullahkhanov1996_Adenylate

Organism: Homo sapiens
Publication: PMID 8733433
Annotated as: GO:0002028, GO:0006167, GO:0006110

The model reproduces ion and adenylate pool concentration corresponding to line 2 of Fig 3 of the publication. This model was tested successfully on Jarnac

Compartments: Erythrocyte (size 1) GO:0005623

Species
- Ions: symbol I; initial 10; CHEBI:29101; KEGG C01330
- Energy pool: symbol E; initial 2.1; CHEBI:15422; CHEBI:16761; KEGG C00008; KEGG C00002
- Adenylate pool: symbol A; initial 1.11; KEGG C00020; KEGG C00008; KEGG C00002; CHEBI:16027; CHEBI:16761; CHEBI:15422

Reactions
1. Passive ion influx: (nothing) => Ions
   rate = cell * P * J
   GO:0006814
2. ATP consumption by ion pump: 3 Ions + Energy pool => (nothing)
   rate = cell * W2 * I * T
   GO:0042623, GO:0006814
3. ATP from glycolysis: (nothing) => Energy pool
   rate = cell * W3 * T^0.52 * M^0.41
   GO:0006754
4. AMP synthesis de novo: Energy pool => (nothing)
   rate = cell * 2 * U
   GO:0003999, GO:0004001, EC 2.7.1.20, EC 2.4.2.7
5. Adenylate pool: (nothing) => Adenylate pool
   rate = cell * U * (1 - W * T^n * M^k)
   EC 2.4.2.7, EC 3.5.4.6, EC 2.7.1.20, GO:0003876, GO:0004001, GO:0003999

Rules and equations
- T = (A + 3 * E - (6 * A * E - 3 * E^2 + A^2)^0.5) / 6
- M = (7 * A - 3 * E - (6 * A * E - 3 * E^2 + A^2)^0.5) / 6

Parameters
P (Membrane permeability) = 0.121; J (Extracellular ion concentration) = 100; W2 (Ion pump activity) = 0.2; W3 (Glycolytic activity) = 13.48; U (de novo AMP synthesis) = 0.02; W (AMP degradation) = 0.01; n (Dependence of AMP degradation on ATP) = 1.2; k (Dependence of AMP degradation on AMP) = -1